(R)-mandelate dehydrogenase
Rhea reaction RHEA:43112

Enzyme classification: EC 1.1.1.379, (R)-mandelate dehydrogenase
Equation: (R)-mandelate + NAD(+) = phenylglyoxylate + NADH + H(+)
Left side:
- (R)-mandelate: CHEBI:32382; formula C8H7O3, charge -1; SMILES O=C([O-])[C@H](O)c1ccccc1
- NAD(+) [NAD(1−)]: CHEBI:57540; formula C21H26N7O14P2, charge -1; SMILES NC(=O)c1ccc[n+]([C@@H]2O[C@H](COP(=O)([O-])OP(=O)([O-])OC[C@H]3O[C@@H](n4cnc5c(N)ncnc54)[C@H](O)[C@@H]3O)[C@@H](O)[C@H]2O)c1
Right side:
- phenylglyoxylate: CHEBI:36656; formula C8H5O3, charge -1; SMILES O=C([O-])C(=O)c1ccccc1
- NADH [NADH(2−)]: CHEBI:57945; formula C21H27N7O14P2, charge -2; SMILES NC(=O)C1=CN([C@@H]2O[C@H](COP(=O)([O-])OP(=O)([O-])OC[C@H]3O[C@@H](n4cnc5c(N)ncnc54)[C@H](O)[C@@H]3O)[C@@H](O)[C@H]2O)C=CC1
- H(+) [hydron]: CHEBI:15378; formula H, charge 1; SMILES [H+]
Reaction SMILES (left to right): O=C([O-])[C@H](O)C1=CC=CC=C1.NC(=O)C1=CC=C[N+]([C@@H]2O[C@H](COP(=O)([O-])OP(=O)([O-])OC[C@H]3O[C@@H](N4C=NC5=C4N=CN=C5N)[C@H](O)[C@@H]3O)[C@@H](O)[C@H]2O)=C1>>O=C([O-])C(=O)C1=CC=CC=C1.NC(=O)C1=CN([C@@H]2O[C@H](COP(=O)([O-])OP(=O)([O-])OC[C@H]3O[C@@H](N4C=NC5=C4N=CN=C5N)[C@H](O)[C@@H]3O)[C@@H](O)[C@H]2O)C=CC1.[H+]
Status: approved, chemically balanced.
Gene Ontology function: GO:0097620 (R)-mandelate dehydrogenase activity
Cross-references: KEGG R03790; MetaCyc RXN-15840
Specific form of: a (2R)-2-hydroxycarboxylate + NAD(+) = a 2-oxocarboxylate + NADH + H(+) (RHEA:35643)

Enzymes curated in Swiss-Prot (1 proteins, 1 organisms):
- Enterococcus faecium (strain ATCC BAA-472 / TX0016 / DO): HMPREF0351_10295, D-mandelate dehydrogenase (Q3Y316; physiological direction right-to-left; experimental; PMID:28327357)

Literature: PMID:23954635, PMID:18391442, PMID:1731758, PMID:28327357
